Organism: Geobacter sulfurreducens (strain ATCC 51573 / DSM 12127 / PCA)

Sub-pathway: L-homocysteine from S-adenosyl-L-homocysteine
Step 1 of 1: Adenosylhomocysteinase, gene ahcY (GSU1875), UniProt P61617, EC 3.13.2.1
  S-adenosyl-L-homocysteine + H2O = L-homocysteine + adenosine [RHEA:21708]
  Cofactors: NAD(+)
  Location: Cytoplasm
  Evidence for the pathway: by sequence model

Pathway: L-homocysteine biosynthesis (amino-acid biosynthesis) in Geobacter sulfurreducens (strain ATCC 51573 / DSM 12127 / PCA).
